Paraxanthine (cpd09576) in ModelSEED biochemistry

formula C7H8N4O2, charge 0, mass 180.0; SMILES Cn1c(=O)[nH]c2ncn(C)c2c1=O; InChIKey QUNWUDVFRNGTCO-UHFFFAOYSA-N

Synonyms: 1,7-Dimethylxanthine; 1,7-dimethyl-3,7-dihydro-1H-purine-2,6-dione; 1,7-dimethylxanthine; 3,7-Dihydro-1,7-dimethyl-1H-purine-2,6-dione; p-Xanthine

KEGG C13747; MetaCyc 1-7-DIMETHYLXANTHINE; ChEBI 25858

Formed in:
- S-Adenosyl-L-methionine + 7-Methylxanthine <=> S-Adenosyl-homocysteine + H+ + Paraxanthine (rxn07712)
- NADPH + O2 + H+ + Caffeine => H2O + NADP + Formaldehyde + Paraxanthine (rxn07729, EC 1.13.12.-, 1.14.13.179)
- NADH + O2 + H+ + Caffeine => H2O + NAD + Formaldehyde + Paraxanthine (rxn07744, EC 1.13.12.-)
- O2 + H+ + Caffeine + NADH-P-OR-NOP <=> H2O + Formaldehyde + Paraxanthine + NAD-P-OR-NOP (rxn40540, EC 1.14.13.179)
- O2 + Caffeine + Reduced flavin <=> H2O + Formaldehyde + H+ + Paraxanthine + Flavin (rxn45808)
Consumed in:
- S-Adenosyl-L-methionine + Paraxanthine <=> S-Adenosyl-homocysteine + H+ + Caffeine (rxn07711, EC 2.1.1.160)
- Paraxanthine => AFMU (rxn07730, EC 2.3.1.5)
- Paraxanthine => 1-Methylxanthine (rxn07733, EC 1.14.14.1)
- Paraxanthine => 1,7-Dimethyluric acid (rxn07735, EC 1.14.14.1)
- NADH + O2 + H+ + Paraxanthine => H2O + NAD + Formaldehyde + 7-Methylxanthine (rxn07747, EC 1.13.12.-)
- NADPH + O2 + H+ + Paraxanthine => H2O + NADP + Formaldehyde + 7-Methylxanthine (rxn07748, EC 1.13.12.-)
- NADH + O2 + H+ + Paraxanthine => H2O + NAD + Formaldehyde + 1-Methylxanthine (rxn07749, EC 1.13.12.-)
- NADPH + O2 + H+ + Paraxanthine => H2O + NADP + Formaldehyde + 1-Methylxanthine (rxn07750, EC 1.13.12.-)
- H2O + O2 + Paraxanthine => H2O2 + 1,7-Dimethyluric acid (rxn07767, EC 1.17.3.2)
- H2O + Paraxanthine => 2 H+ + 1,7-Dimethyluric acid (rxn32335, EC 1.14.14.1)
- O2 + H+ + Paraxanthine + NADH-P-OR-NOP <=> H2O + Formaldehyde + 7-Methylxanthine + NAD-P-OR-NOP (rxn44936)